Anti-inflammatory drug, acetic acid derivatives
KEGG drug group DG01906

[Class]
- Anti-inflammatory
- DG01504  Nonsteroidal anti-inflammatory drug (NSAID)

[Members]
- Anti-inflammatory drug, phenylacetic acid derivative
- DG00441  Diclofenac
- D07816  Diclofenac (USAN/INN)
- D00903  Diclofenac potassium (USP)  <US>
- D00904  Diclofenac sodium (JP18/USP)  <JP/US>
- D07817  Diclofenac diethylamine
- D07818  Diclofenac epolamine  <US>
- D07819  Diclofenac calcium
- D01252  Alclofenac (JAN/USP/INN)
- D01545  Aceclofenac (JAN/INN)
- D01344  Fenbufen (JP18/USAN/INN)
- DG00764  Felbinac
- D01675  Felbinac (JP18/USAN/INN)  <JP>
- D01841  Felbinac ethyl (JAN)
- DG01128  Bromfenac
- D07541  Bromfenac (INN)
- D03163  Bromfenac sodium (USAN); Bromfenac sodium hydrate (JP18)  <JP/US>
- DG01249  Amfenac
- D07443  Amfenac (INN)
- D01788  Amfenac sodium (USAN); Amfenac sodium hydrate (JAN)
- D01189  Metiazinic acid (JAN/INN)
- D01963  Ibufenac (JAN/USAN/INN)
- D04142  Fenclofenac (USAN/INN)
- D06143  Tifurac sodium (USAN)
- Anti-inflammatory drug, indoleacetic acid derivative
- DG00241  Indometacin
- D00141  Indomethacin (USP); Indometacin (JP18/INN)  <JP/US>
- D01565  Indometacin farnesil (JAN)  <JP>
- D02110  Indomethacin sodium (USP); Indometacin sodium hydrate (JAN)  <JP>
- D01582  Acemetacin (JP18/INN)  <JP>
- D07266  Oxametacin (INN)
- DG00750  Proglumetacin
- D08427  Proglumetacin (INN)
- D01765  Proglumetacin maleate (JAN)
- D05995  Talmetacin (USAN/INN)
- D06364  Zidometacin (USAN/INN)
- D00120  Sulindac (JP18/USP/INN)  <US>
- Tolmetin
- D02355  Tolmetin (USAN/INN)
- D00158  Tolmetin sodium (JAN/USP)  <US>
- D06382  Zomepirac sodium (USAN)
- Bumadizone
- D07264  Bumadizone (INN)
- D07549  Bumadizone calcium salt hemihydrate
- D00315  Etodolac (JP18/USP/INN)  <JP/US>
- Lonazolac
- D07265  Lonazolac (INN)
- D08142  Lonazolac calcium salt
- D01975  Fentiazac (JAN/USAN/INN)
- Ketorolac
- D08104  Ketorolac (INN)
- D00813  Ketorolac tromethamine (USP)  <US>
- D01271  Bufexamac (JAN/INN)
- Bendazac
- D01594  Bendazac (JAN/USAN/INN)  <JP>
- D07503  Bendazac lysine (BAN)
- D05143  Nepafenac (JAN/USAN/INN)  <JP/US>
- D01330  Clidanac (JAN/INN)
- D01718  Mofezolac (JAN/INN)
- D02944  Anirolac (USAN/INN)
- D03560  Clopirac (USAN/INN)
- D03727  Dexpemedolac (USAN/INN)
- D04144  Fenclorac (USAN/INN)
- D04638  Isoxepac (USAN/INN)
- D05404  Pemedolac (USAN/INN)
- D05619  Prodolic acid (USAN/INN)
- D05830  Sermetacin (USAN/INN)
- D06156  Tiopinac (USAN/INN)
- D07453  Amtolmetin guacil (INN)
- D07888  Eltenac (INN)
- D08021  Glucametacin (INN)
